Enzyme: TXK
Organism: Homo sapiens
Modification: phosphorylation
Protein name: Tyrosine-protein kinase TXK

Substrates and sites (the sources may list a subunit or partner of the modifying enzyme):
- CTLA4: Tyr201 [HPRD, KEA, PhosphoSite, SIGNOR, dbPTM, phosphoELM; PMID 9813138, 10842319, 9973379, 9175836]
- LCP2: Tyr113 [HPRD, KEA, PhosphoSite, SIGNOR, phosphoELM; PMID 10660534, 8702662, 9047237, 12817019, 15388330, 8892604]; Tyr128 [HPRD, KEA, PhosphoSite, SIGNOR, phosphoELM; PMID 10660534, 8702662, 9047237, 12817019, 15388330, 8892604]; Tyr145 [HPRD, KEA, PhosphoSite, SIGNOR, phosphoELM; PMID 12640123, 8702662, 8892604, 10660534]
- TXK: Tyr91 [HPRD, KEA, PhosphoSite, RLIMS-P, SIGNOR, phosphoELM; PMID 12081135]; Tyr420 [HPRD, KEA, PhosphoSite, phosphoELM; PMID 12081135]